Pathway figure: Plant-Symbiotic Fungi as Chemical Engineers: Multi-Genome Analysis of the Clavicipitaceae Reveals Dynamics of Alkaloid Loci
Paper: Plant-Symbiotic Fungi as Chemical Engineers: Multi-Genome Analysis of the Clavicipitaceae Reveals Dynamics of Alkaloid Loci. Christopher L. Schardl, et al. PLoS Genet. 2013 Feb;9(2):e1003323. PMC3585121, F4

Caption: Arrows indicate one or more steps catalyzed by products of the genes indicated. Arrows and genes in blue indicate steps in synthesis of the first fully cyclized intermediate (NANL). Arrows and genes in red indicate steps in modification of NANL to give the variety of lolines found in the epichloae. Asterisks indicate LOL genes that were newly discovered in the genome sequence of E. festucae E2368.
